A human disease entry

[Genes]
  ENO3 (enolase 3)

[Pathways]
  Glycolysis / Gluconeogenesis (hsa00010)

[Networks]
  Glycogen metabolism (nt06017)

The disease described above: Glycogen storage disease type XIII
KEGG disease H01953
Category: Inherited metabolic disorder

Glycogen storage disease type XIII (GSD-XIII) is an autosomal recessive disorder of glycogen metabolism. GSD-XIII is caused by mutations in the ENO3 gene, which encodes the muscle beta-enolase. The typical presentations are exercise intolerance and myalgias.

[Parent group]
  Glycogen storage disease
  Muscle glycogen storage disease

[Classification]
  Human diseases in ICD-11 classification > 05 Endocrine, nutritional or metabolic diseases > Metabolic disorders > Inborn errors of metabolism > 5C51  Inborn errors of carbohydrate metabolism
  Pathway-based classification of diseases > Carbohydrate metabolism > nt06017  Glycogen metabolism

[Cross-references]
  ICD-11: 5C51.3
  MeSH: C567861
  OMIM: 612932

[References]
  Comi GP et al. Beta-enolase deficiency, a new metabolic myopathy of distal glycolysis. Ann Neurol 50:202-7 (2001) doi:10.1002/ana.1095
